S-(1-hydroxy-2-oxopropyl)-L-cysteinyl-[protein] (cpd42284) in ModelSEED biochemistry

Formed in:
- 2-Oxopropanal + L-cysteinyl-[protein] <=> S-(1-hydroxy-2-oxopropyl)-L-cysteinyl-[protein] (rxn54238)
Consumed in:
- H2O + S-(1-hydroxy-2-oxopropyl)-L-cysteinyl-[protein] <=> H+ + Lactate + L-cysteinyl-[protein] (rxn52818)